Curated lipid reactions of one Rattus norvegicus enzyme (SwissLipids):

1. (9Z)-octadecenoate + O2 + reduced [NADPH—hemoprotein reductase] => 18-hydroxy-(9Z)-octadecenoate + H+ + H2O + oxidized [NADPH—hemoprotein reductase] (RHEA:41729)
2. dodecanoate + O2 + reduced [NADPH—hemoprotein reductase] => 12-hydroxydodecanate + H+ + H2O + oxidized [NADPH—hemoprotein reductase] (RHEA:38948)
3. H+ + tetradecanoate + NADPH + O2 => NADP+ + 14-hydroxytetradecanoate + H2O (RHEA:40204)
4. O2 + H+ + hexadecanoate + NADPH => H2O + 16-hydroxyhexadecanoate + NADP+ (RHEA:40200)
5. O2 + (5Z,8Z,11Z,14Z)-eicosatetraenoate + reduced-[NADPH--hemoprotein reductase] => H2O + 20-hydroxy-(5Z,8Z,11Z,14Z)-eicosatetraenoate + H+ + oxidized-[NADPH--hemoprotein reductase] (RHEA:39756)

The entry described above is Cyp4a10 (Cytochrome P450 4A10, P08516), Rattus norvegicus.